Cumulus cell defensive mechanisms against oxidative stress in the oocyte
Redox Biology of Human Cumulus Cells: Basic Concepts, Impact on Oocyte Quality, and Potential Clinical Use. Lucia von Mengden, et al. Antioxid Redox Signal.  March 10, 2020;32(8):522-535. PMC7038817, F5

Cumulus cell defensive mechanisms against oxidative stress in the oocyte. The cumulus cells are connected between themselves and the oocyte through gap junctions present in the transzonal projections that permit the transfer of several molecules essential for oocyte survival. The cumulus cells capture glucose from the follicle microenvironment and process it through glycolysis, generating pyruvate that the oocyte will metabolize through the TAC+OXPHOS, producing biomolecules, energy (ATP), and ROS. ROS such as the anion superoxide (O2•−) can be detrimental. The cumulus also deviates glucose to the PPP, essential for amino acid production and NADPH recycling, a cofactor essential for antioxidant reactions. Essential defensive molecules such as GSH and NADPH are also supplied. Besides that, the cumulus is responsible for CAT production, an enzyme that metabolizes the reactive hydrogen peroxide and that is not expressed by the oocyte. The cumulus and oocyte also possess SOD, the enzyme responsible for metabolizing superoxide anion into peroxide, a less reactive form; GR promotes GSSG recycling back to the reduced form, GSH; and GPx metabolizes peroxide into water and O2, using GSH as an electron acceptor, and reduces lipid hydroperoxides. All these enzymes are involved in oxidative stress defense. SOD can be located at the cytoplasm as the copper and zinc variant (CuZnSOD), or in mitochondria as the manganese variant (MnSOD). Both cell types are capable of synthesizing melatonin, but the oocyte itself does not produce enough levels of antioxidant defenses, being dependent on the cumulus cells. CAT, catalase; CuZnSOD, copper/zinc superoxide dismutase; GPx, glutathione peroxidase; GR, glutathione reductase; GSH, reduced glutathione; GSSG, oxidized glutathione; MnSOD, manganese superoxide dismutase; NADPH, reduced nicotinamide adenine dinucleotide phosphate; PPP, pentose phosphate pathway; SOD, superoxide dismutase; TAC, tricarboxylic acid cycle. Color images are available online.
